A biochemical reaction

## Equation
ATP + D-Fructose <=> ADP + D-Fructose 1-phosphate

## Compounds
- ATP (C00002, C10H16N5O13P3)
- ADP (C00008, C10H15N5O10P2)
- D-Fructose (C00095, C6H12O6)
- D-Fructose 1-phosphate (C01094, C6H13O9P)

## Substrate-product pairs
- ATP / ADP (RC00002)
- D-Fructose / D-Fructose 1-phosphate (RC00017)

## Pathways
- Fructose and mannose metabolism (map00051)
- Metabolic pathways (map01100)
- Microbial metabolism in diverse environments (map01120)

Name of this reaction: ATP:D-fructose 1-phosphotransferase
KEGG reaction R00866

## Enzymes
- ketohexokinase (EC 2.7.1.3)

## Orthologs
- ketohexokinase (KHK, K00846): human KHK
- ketohexokinase (khk, K27475)

## Cross-references
- RHEA: 18148
